MNXR156173: 1-EPA-2-lysophosphatic acid transport to plastid from cytoplasm

Reaction: 1-(5Z,8Z,11Z,14Z,17Z)-Eicosapentaenoyl-sn-glycerol-3-phosphate [side 1] = 1-(5Z,8Z,11Z,14Z,17Z)-Eicosapentaenoyl-sn-glycerol-3-phosphate [side 2]
Mass and charge balanced. Transport between compartments.

The same reaction in each source database:
- BiGG EPALPAt_h (1-EPA-2-lysophosphatic acid transport to plastid from cytoplasm): 1-(5Z,8Z,11Z,14Z,17Z)-Eicosapentaenoyl-sn-glycerol-3-phosphate [chloroplast] = 1-(5Z,8Z,11Z,14Z,17Z)-Eicosapentaenoyl-sn-glycerol-3-phosphate [cytosol]
